SynGO synapse annotation of Vldlr
GO-CAM causal activity model. Organism: Mus musculus.
Rationale: Figure 1: VLDLR synaptic localization was shown using immunofluorescence labeling with confocal imaging of VLDLR, PSD-95 (DLG4) and synaptophysin (SYP) in mouse primary hippocampal neurons (DIV 21). The imaging resolution is too low to narrow down localization to pre- and/or post-synapse.. Experimental description: M&M: "VLDLR knockout mice were raised from stocks originally created through targeted gene deletion [13]. All experiments used wild-type littermates as controls." antibody: anti-VLDLR (5F3, generous donation from Dr. Dudley Strickland; IIII, generated in the laboratory of Dr. Guojun Bu; 74, generous gift from Dr. Joachim Herz)
Gene products: Vldlr

Annotated activities:
1. activity of Vldlr [cell-based assay, confocal microscopy, immunodetection assay: PMID 25644714]
   occurs in: synapse (part of glutamatergic synapse (part of hippocampal formation)) [PMID 25644714]